iAF987: genome-scale metabolic model of Geobacter metallireducens GS-15
A model in the BiGG Models knowledgebase.

The model has 1285 reactions, 1109 metabolites and 986 genes. Metabolites by compartment: cytosol 850, periplasm 160, extracellular space 99.

Subsystems (reactions, genes):
- Vitamins and Cofactor Biosynthesis: 149, 132
- Amino Acid Metabolism: 140, 149
- Transport, Inner Membrane: 127, 78
- Cell Envelope Biosynthesis: 119, 48
- Glycerophospholipid Metabolism: 107, 26
- Extracellular exchange: 95, 0
- Nucleotide Metabolism: 84, 88
- Central Metabolism: 74, 104
- Transport, Outer Membrane: 65, 2
- Lipopolysaccharide Biosynthesis / Recycling: 60, 38
- Membrane Lipid Metabolism: 48, 38
- Alternate Carbon Metabolism: 42, 39
- Murein Recycling: 38, 19
- Aromatic Compound degradation: 27, 63
- Energy Metabolism: 26, 130
- Murein Biosynthesis: 16, 7
- Other: 14, 17
- Nitrogen Metabolism: 11, 27
- Valine, leucine and isoleucine degradation: 7, 9
- Metal Respiration: 6, 4
- Queuosine biosynthesis: 4, 8
- Anaplerotic Pathway: 4, 7
- Spontaneous Reaction: 4, 0
- Sulfur Metabolism: 4, 6
- Biomass and maintenance functions: 3, 0
- Tyrosine, Tryptophan, and Phenylalanine Metabolism: 3, 8
- Intracellular demand: 2, 0
- Folate Metabolism: 2, 4
- Carbohydrate Metabolism: 2, 5
- Transport, Outer Membrane Porin: 1, 2
- Reactions with no subsystem: 1, 3

Biomass reaction Geobacter metallireducens biomass objective function (iAF987) - WT - with 79.20 GAM estimate: 0.000223 10-Formyltetrahydrofolate [cytosol] + 0.000223 2-Demethylmenaquinol 8 [cytosol] + 2.5e-05 [2Fe-2S] iron-sulfur cluster [cytosol] + 0.000248 [4Fe-4S] iron-sulfur cluster [cytosol] + 0.000223 5-Methyltetrahydrofolate [cytosol] + 0.000279 Acetyl-CoA [cytosol] + 0.000223 Adenosylcobalamin [cytosol] + 0.49649 L-Alanine [cytosol] + 0.000223 S-Adenosyl-L-methionine [cytosol] + 0.28589 L-Arginine [cytosol] + 0.23298 L-Asparagine [cytosol] + 0.23298 L-Aspartate [cytosol] + 79.2987 ATP [cytosol] + 0.000116 Bis-molybdopterin guanine dinucleotide [cytosol] + 2e-06 Biotin [cytosol] + 0.004954 Calcium [cytosol] + 0.000223 Chorismate [cytosol] + 0.004954 Chloride [cytosol] + 0.00122 Cardiolipin (tetratetradecanoyl, n-C14:0) [periplasm] + 0.003683 Cardiolipin (tetrahexadecanoyl, n-C16:0) [periplasm] + 0.005393 Cardiolipin (tetrahexadec-9-enoyl, n-C16:1) [periplasm] + 0.000215 Cardiolipin (tetraoctadec-11-enoyl, n-C18:1) [periplasm] + 0.000168 Coenzyme A [cytosol] + 2.4e-05 Co2+ [cytosol] + 0.075407 CTP [cytosol] + 0.000675 Copper [cytosol] + 0.088513 L-Cysteine [cytosol] + 0.032312 DATP [cytosol] + 0.047392 DCTP [cytosol] + 0.047392 DGTP [cytosol] + 0.032312 DTTP [cytosol] + 0.000223 Flavin adenine dinucleotide oxidized [cytosol] + 0.013822 Fe2+ [cytosol] + 0.254349 L-Glutamine [cytosol] + 0.254349 L-Glutamate [cytosol] + 0.592125 Glycine [cytosol] + 0.185024 Glycogen [cytosol] + 0.013207 4-Amino-4-deoxy-L-arabinose modified core oligosaccharide lipid A (G. metallireducens, variant 1) [extracellular space] + 0.121489 GTP [cytosol] + 74.0306 H2O [cytosol] + 0.000223 Heme O [cytosol] + 0.091566 L-Histidine [cytosol] + 0.2808 L-Isoleucine [cytosol] + 0.18579 Potassium [cytosol] + 0.43545 L-Leucine [cytosol] + 0.33167 L-Lysine [cytosol] + 3.1e-05 Malonyl CoA [cytosol] + 0.14854 L-Methionine [cytosol] + 0.008257 Magnesium [cytosol] + 0.000223 5,10-Methylenetetrahydrofolate [cytosol] + 0.000658 Manganese [cytosol] + 7e-06 Molybdate [cytosol] + 7e-06 Molybdopterin guanine dinucleotide [cytosol] + 0.000223 Menaquinol 8 [cytosol] + 0.001614 Two linked disacharide tripeptide murein units (uncrosslinked, middle of chain) [periplasm] + 0.000726 Two disacharide linked murein units, tripeptide crosslinked tetrapeptide (A2pm->D-ala) (middle of chain) [periplasm] + 0.006457 Two linked disacharide tetrapeptide murein units (uncrosslinked, middle of chain) [periplasm] + 0.006538 Two disacharide linked murein units, tetrapeptide corsslinked tetrapeptide (A2pm->D-ala) (middle of chain) [periplasm] + 0.000807 Three disacharide linked murein units (tetrapeptide crosslinked tetrapeptide (A2pm->D-ala) & tetrapeptide corsslinked tetrapeptide (A2pm->D-ala)) (middle of chain) [periplasm] + 0.001787 Nicotinamide adenine dinucleotide [cytosol] + 4.5e-05 Nicotinamide adenine dinucleotide - reduced [cytosol] + 0.000112 Nicotinamide adenine dinucleotide phosphate [cytosol] + 0.000335 Nicotinamide adenine dinucleotide phosphate - reduced [cytosol] + 0.012386 Ammonium [cytosol] + 0.000307 Nickel [cytosol] + 0.005125 Phosphatidylethanolamine (ditetradecanoyl, n-C14:0) [cytosol] + 0.013178 Phosphatidylethanolamine (ditetradecanoyl, n-C14:0) [periplasm] + 0.015467 Phosphatidylethanolamine (dihexadecanoyl, n-C16:0) [cytosol] + 0.039773 Phosphatidylethanolamine (dihexadecanoyl, n-C16:0) [periplasm] + 0.022649 Phosphatidylethanolamine (dihexadec-9enoyl, n-C16:1) [cytosol] + 0.058241 Phosphatidylethanolamine (dihexadec-9enoyl, n-C16:1) [periplasm] + 0.002327 Phosphatidylethanolamine (dioctadec-11-enoyl, n-C18:1) [cytosol] + 0.000905 Phosphatidylethanolamine (dioctadec-11-enoyl, n-C18:1) [periplasm] + 0.002372 Phosphatidylglycerol (ditetradecanoyl, n-C14:0) [cytosol] + 0.002021 Phosphatidylglycerol (ditetradecanoyl, n-C14:0) [periplasm] + 0.007159 Phosphatidylglycerol (dihexadecanoyl, n-C16:0) [cytosol] + 0.006098 Phosphatidylglycerol (dihexadecanoyl, n-C16:0) [periplasm] + 0.010483 Phosphatidylglycerol (dihexadec-9-enoyl, n-C16:1) [cytosol] + 0.00893 Phosphatidylglycerol (dihexadec-9-enoyl, n-C16:1) [periplasm] + 0.000357 Phosphatidylglycerol (dioctadec-11-enoyl, n-C18:1) [cytosol] + 0.000419 Phosphatidylglycerol (dioctadec-11-enoyl, n-C18:1) [periplasm] + 0.179062 L-Phenylalanine [cytosol] + 0.000223 Protoheme [cytosol] + 0.213653 L-Proline [cytosol] + 0.030683 Putrescine [cytosol] + 0.000223 Pyridoxal 5'-phosphate [cytosol] + 0.000223 Riboflavin [cytosol] + 0.208566 L-Serine [cytosol] + 0.000223 Siroheme [cytosol] + 0.004129 Sulfate [cytosol] + 0.00607 Spermidine [cytosol] + 9.8e-05 Succinyl-CoA [cytosol] + 0.000223 5,6,7,8-Tetrahydrofolate [cytosol] + 0.000223 Thiamine diphosphate [cytosol] + 0.245193 L-Threonine [cytosol] + 0.054939 L-Tryptophan [cytosol] + 0.13328 L-Tyrosine [cytosol] + 5.5e-05 Undecaprenyl diphosphate [cytosol] + 0.081392 UTP [cytosol] + 0.408993 L-Valine [cytosol] + 0.000325 Zinc [cytosol] => 79.2 ADP [cytosol] + 79.2 H+ [cytosol] + 79.1959 Phosphate [cytosol] + 0.536443 Diphosphate [cytosol]

Biomass reaction Geobacter metallireducens biomass objective function (iAF987) - core - with 79.20 GAM estimate: 0.000223 10-Formyltetrahydrofolate [cytosol] + 2.5e-05 [2Fe-2S] iron-sulfur cluster [cytosol] + 0.00025 [4Fe-4S] iron-sulfur cluster [cytosol] + 0.5142 L-Alanine [cytosol] + 0.000223 S-Adenosyl-L-methionine [cytosol] + 0.2961 L-Arginine [cytosol] + 0.2413 L-Asparagine [cytosol] + 0.2413 L-Aspartate [cytosol] + 79.3028 ATP [cytosol] + 2e-06 Biotin [cytosol] + 0.005048 Calcium [cytosol] + 0.005048 Chloride [cytosol] + 0.000168 Coenzyme A [cytosol] + 2.4e-05 Co2+ [cytosol] + 0.0785 CTP [cytosol] + 0.000687 Copper [cytosol] + 0.09168 L-Cysteine [cytosol] + 0.03363 DATP [cytosol] + 0.04933 DCTP [cytosol] + 0.04933 DGTP [cytosol] + 0.03363 DTTP [cytosol] + 0.000223 Flavin adenine dinucleotide oxidized [cytosol] + 0.014083 Fe2+ [cytosol] + 0.2634 L-Glutamine [cytosol] + 0.2634 L-Glutamate [cytosol] + 0.6133 Glycine [cytosol] + 0.1265 GTP [cytosol] + 73.846 H2O [cytosol] + 0.09484 L-Histidine [cytosol] + 0.2908 L-Isoleucine [cytosol] + 0.1893 Potassium [cytosol] + 0.02337 KDO(2)-lipid IV(A) [extracellular space] + 0.451 L-Leucine [cytosol] + 0.3435 L-Lysine [cytosol] + 0.1538 L-Methionine [cytosol] + 0.008413 Magnesium [cytosol] + 0.000223 5,10-Methylenetetrahydrofolate [cytosol] + 0.00067 Manganese [cytosol] + 7e-06 Molybdate [cytosol] + 7e-06 Molybdopterin guanine dinucleotide [cytosol] + 0.000223 Menaquinol 8 [cytosol] + 0.01638 Two disacharide linked murein units, pentapeptide crosslinked tetrapeptide (A2pm->D-ala) (middle of chain) [periplasm] + 0.001787 Nicotinamide adenine dinucleotide [cytosol] + 0.000112 Nicotinamide adenine dinucleotide phosphate [cytosol] + 0.01262 Ammonium [cytosol] + 0.000313 Nickel [cytosol] + 0.03673 Phosphatidylethanolamine (dihexadecanoyl, n-C16:0) [cytosol] + 0.06821 Phosphatidylethanolamine (dihexadecanoyl, n-C16:0) [periplasm] + 0.04192 Phosphatidylethanolamine (dihexadec-9enoyl, n-C16:1) [cytosol] + 0.07785 Phosphatidylethanolamine (dihexadec-9enoyl, n-C16:1) [periplasm] + 0.1855 L-Phenylalanine [cytosol] + 0.000223 Protoheme [cytosol] + 0.2213 L-Proline [cytosol] + 0.000223 Pyridoxal 5'-phosphate [cytosol] + 0.000223 Riboflavin [cytosol] + 0.216 L-Serine [cytosol] + 0.000223 Siroheme [cytosol] + 0.004206 Sulfate [cytosol] + 0.000223 5,6,7,8-Tetrahydrofolate [cytosol] + 0.000223 Thiamine diphosphate [cytosol] + 0.2539 L-Threonine [cytosol] + 0.0569 L-Tryptophan [cytosol] + 0.138 L-Tyrosine [cytosol] + 5.5e-05 Undecaprenyl diphosphate [cytosol] + 0.08473 UTP [cytosol] + 0.4236 L-Valine [cytosol] + 0.000331 Zinc [cytosol] => 79.2 ADP [cytosol] + 79.2 H+ [cytosol] + 79.1958 Phosphate [cytosol] + 0.5584 Diphosphate [cytosol]